glucosyl 3-quercetin (cpd26557) in ModelSEED biochemistry

formula C21H19O12, charge -1, mass 464.0; SMILES O=c1c(O[C@@H]2O[C@H](CO)[C@@H](O)[C@H](O)[C@H]2O)c(-c2ccc(O)c(O)c2)oc2cc([O-])cc(O)c12; InChIKey OVSQVDMCBVZWGM-QSOFNFLRSA-M

Synonyms: 2-(3,4-dihydroxyphenyl)-3-(beta-D-glucopyranosyloxy)-5-hydroxy-4-oxo-4H-chromen-7-olate; isoquercetin; isoquercitrin; isotrifoliin; quercetin 3-O-beta-D-glucoside; quercetin-3-O-beta-D-glucopyranoside; quercetin-3-O-beta-D-glucoside; quercetin-3-glucoside

MetaCyc CPD1F-437; ChEBI 144437

Formed in:
- Quercetin + UDP-GLUCOSE <=> UDP + 2 H+ + glucosyl 3-quercetin (rxn26525, EC 2.4.1.91)
- UDP-glucose + CPD-520 <=> UDP + glucosyl 3-quercetin (rxn31009)
- UDP-glucose + cis-Dihydroquercetin => UDP + 4 H+ + glucosyl 3-quercetin (rxn36717, EC 2.4.1.91)
- UDP-glucose + Quercetin <=> UDP + 2 H+ + glucosyl 3-quercetin (rxn36718, EC 2.4.1.91)
- H2O + Rutin <=> beta-L-Rhamnose + glucosyl 3-quercetin (rxn42983)
Consumed in:
- glucosyl 3-quercetin + UDP-GLUCOSE <=> UDP + H+ + quercetin 3,5-O-diglucoside (rxn24729, EC 2.4.1.-)
- UDP-glucose + glucosyl 3-quercetin <=> UDP + H+ + quercetin 3,5-O-diglucoside (rxn24730, EC 2.4.1.-)
- glucosyl 3-quercetin + UDP-GLUCOSE <=> UDP + quercetin 3,7-O-diglucoside (rxn24739, EC 2.4.1.-)
- UDP-glucose + glucosyl 3-quercetin <=> UDP + quercetin 3,7-O-diglucoside (rxn24740, EC 2.4.1.-)
- UDP-L-rhamnose + glucosyl 3-quercetin <=> UDP + H+ + Rutin (rxn24931, EC 2.4.1.159)
- UDP-L-rhamnose + glucosyl 3-quercetin <=> UDP + quercetin-3-O-glucoside-7-O-rhamnoside (rxn27011, EC 2.4.1.-)
- H2O + H+ + glucosyl 3-quercetin <=> D-Glucose + Quercetin (rxn40751)
- 4-Coumaroyl-CoA + glucosyl 3-quercetin => CoA + quercetin 3-O-(4"-O-p-coumaroyl)-glucoside (rxn43509)
- UDP-glucose + glucosyl 3-quercetin <=> UDP + H+ + quercetin 3,4'-O-diglucoside (rxn43970)
- Feruloyl-CoA + glucosyl 3-quercetin => CoA + quercetin 3-O-(6"-O-feruloyl)-glucoside (rxn44051)
- 4-Coumaroyl-CoA + glucosyl 3-quercetin => CoA + quercetin 3-O-(3'-O-p-coumaroyl)-glucoside (rxn46288)
- UDP-glucose + glucosyl 3-quercetin <=> UDP + H+ + QUOSP (rxn46920)
- 4-Coumaroyl-CoA + glucosyl 3-quercetin => CoA + quercetin 3-O-(6"-O-p-coumaroyl)-glucoside (rxn47108)
- UDP-glucose + glucosyl 3-quercetin <=> UDP + H+ + quercetin-3-gentiobioside (rxn47382)
- UDP-L-rhamnose + glucosyl 3-quercetin <=> UDP + quercetin 3-O-beta-D-glucoside-7-O-alpha-L-rhamnoside (rxn55002)
- Malonyl-CoA + glucosyl 3-quercetin => CoA + Quercetin 3-O-malonylglucoside (rxn56293)
- H2O + H+ + glucosyl 3-quercetin <=> beta-D-Glucose + Quercetin (rxn56758)